Relations of Homo sapiens CXCL9 in Comparative Toxicogenomics Database, through Pathway Commons
Gene-to-gene relations here were derived automatically, often by joining two papers through a shared chemical. They need not mean that one gene acts on the other.

CXCL9 catalyses a step that precedes the step catalysed by PTH [PMID 15891005, 25833952]; VDR [PMID 15883634, 16048257, 25833952].
CXCL9 changes the state of ALG2 [PMID 12517959, 18997320, 25833952]; ALOX5 [PMID 7577949, 12517959, 25833952]; ALPP [PMID 12517959, 16815919, 25833952]; ANXA5 [PMID 11578147, 12517959, 16076491, 25833952]; AOC1 [PMID 12072962, 12517959, 25833952]; BID [PMID 12517959, 19284563, 25833952]; CALM1 [PMID 1313429, 1708307, 3919143, 7683662, 7750573, 8125934 and 40 more]; CAPN1 [PMID 12517959, 25833952, 31398423]; CASR [PMID 12517959, 25833952]; CDK5R1 [PMID 12517959, 18242949, 25833952]; CP [PMID 12517959, 17242517, 25833952]; F8 [PMID 11513607, 12517959, 25833952]; GABBR1 [PMID 12517959, 15627515, 25833952]; GABBR2 [PMID 12517959, 15627515, 25833952]; GAST [PMID 9277405, 12517959, 25833952]; IL1B [PMID 12517959, 21320518, 25833952]; IL2 [PMID 12517959, 21320518, 25833952]; ITGB1BP2 [PMID 12517959, 23184943, 25833952]; ITIH1 [PMID 12517959, 16768462, 25833952]; ITIH2 [PMID 12517959, 16768462, 25833952]; MARCO [PMID 12517959, 18836211, 25833952]; MGP [PMID 12517959, 18369157, 25833952]; MMP2 [PMID 12517959, 22314268, 25833952]; MMP9 [PMID 12517959, 22314268, 25833952]; OCLN [PMID 11054866, 12517959, 25833952].
CXCL9 changes the state of PCDH19 [PMID 12517959, 18469813, 25833952]; PRL [PMID 6197504, 12517959, 25833952]; PRLR [PMID 6197504, 12517959, 25833952]; PTK2 [PMID 1313429, 1708307, 3919143, 7683662, 7750573, 8125934 and 39 more]; RYR1 [PMID 12517959, 15381065, 15628869, 25833952]; S100A13 [PMID 12517959, 16766622, 25833952]; S100A2 [PMID 12517959, 17239974, 25833952]; S100A8 [PMID 12517959, 17050004, 25833952]; S100A9 [PMID 12517959, 17050004, 25833952]; SOD1 [PMID 12517959, 25833952]; SUGT1 [PMID 12517959, 23184943, 25833952]; TJP1 [PMID 11054866, 12517959, 25833952]; TNFAIP6 [PMID 12517959, 16768462, 25833952]; TNNC1 [PMID 12517959, 18212018, 25833952]; UMOD [PMID 12517959, 25833952, 35263610]; WNT5A [PMID 12517959, 24658506, 25833952].
CXCL9 controls production of Ca ++ [PMID 12517959].
CXCL9 has its expression controlled by CAMP; IFNG; TLR2; TNF.
CXCL9 has its state changed by CTSB; CTSS; IFNG; IL1B.
CXCL9 is affected by (-)-demecolcine [PMID 23649840]; 17beta-estradiol [PMID 18692832]; 2,2',4,4',5,5'-hexachlorobiphenyl [PMID 23146750]; 5-aza-2'-deoxycytidine [PMID 17488656]; 8'-apo-beta,psi-caroten-8'-al [PMID 17034753]; Arsenic [PMID 24675094]; Arsenic Trioxide [PMID 18414637]; Delta(9)-tetrahydrocannabinol [PMID 26733986]; L-ascorbic acid [PMID 16443354]; S-(1,2-dichlorovinyl)-L-cysteine [PMID 35811015]; Selenium [PMID 18997278]; Vincristine [PMID 23649840]; all-trans-retinoic acid [PMID 16443354]; benzo[a]pyrene [PMID 27901495]; beta-carotene [PMID 17034753]; cannabidiol [PMID 31250491]; cannabinoid [PMID 31250491]; chondroitin sulfate [PMID 25833952]; cyclosporin A [PMID 27989131]; dexamethasone [PMID 27568862]; dimethyl fumarate [PMID 30021835]; divanadium pentaoxide [PMID 17459161]; doxorubicin [PMID 28608983, 29803840]; ethanol [PMID 26733986]; ethyl methanesulfonate [PMID 23649840].
CXCL9 is affected by formaldehyde [PMID 23649840]; fragrance [PMID 24768652]; gadodiamide [PMID 20959327]; imatinib methanesulfonate [PMID 21935477]; lipopolysaccharide [PMID 16321413, 19136613, 19426678, 22127699, 22687549, 26582142 and 3 more]; nickel atom [PMID 24768652, 25583101]; nickel dichloride [PMID 23090859]; pevonedistat [PMID 24634471]; progesterone [PMID 18692832]; protein kinase inhibitor [PMID 24471457]; roxarsone [PMID 18414637]; silicon dioxide [PMID 21540303, 22431001, 23221170, 29341224, 32721576]; sodium arsenite [PMID 19349368, 37682722]; tofacitinib [PMID 22941906]; valproic acid [PMID 29154799, 35594946]; zearalenone [PMID 27757495].
CXCL9 is in a complex with CXCR3.